Malvidin-3-(p-coumaroyl)-rutinoside-5-glucoside (cpd15012) in ModelSEED biochemistry

formula C44H50O23, charge 0, mass 945.0; SMILES COc1cc(-c2[o+]c3cc([O-])cc(O[C@@H]4O[C@H](CO)[C@@H](O)[C@H](O)[C@H]4O)c3cc2O[C@@H]2O[C@H](CO[C@@H]3O[C@@H](C)[C@H](OC(=O)C=Cc4ccc(O)cc4)[C@@H](O)[C@H]3O)[C@@H](O)[C@H](O)[C@H]2O)cc(OC)c1O; InChIKey DGGWHUCHBQNSNH-OQRRKOMRSA-N

KEGG C16296

Formed in:
- Petunidin-3-(p-coumaroyl)-rutinoside-5-glucoside <=> Malvidin-3-(p-coumaroyl)-rutinoside-5-glucoside (rxn07696, EC 2.1.1.-)
- Delphinidin-3-(p-coumaroyl)-rutinoside-5-glucoside <=> Malvidin-3-(p-coumaroyl)-rutinoside-5-glucoside (rxn07697, EC 2.1.1.-)